Caption: PPI protein interaction diagram of DEGs. The size of each node represents the number of Edge count, the width of the line represents the degree of interaction score, and is automatically scored by the database. The shape of the line represents the interaction relationship, and the node shape reflects the function of genes in the KEGG and GO pathways
Paper: Combined transcriptome and metabolome analysis of Polygonatum cyrtonema Hua in response to Botrytis deweyae infection. Fuqiang Yin, et al. Front Plant Sci. 2025;16(NA). PMC12339532, F8
Pathway figure: PPI protein interaction diagram of DEGs
